A drug

Properties
* Formula: C174H300N56O49. (C2H4O2)x
* Type: Modified peptide

Efficacy
* Osteoporosis agent, Osteogenesis stimulant, Parathyroid hormone receptor 1 agonist

Targets
* PTH1R

Pathways of the targets
* Parathyroid hormone synthesis, secretion and action (hsa04928)
* Endocrine and other factor-regulated calcium reabsorption (hsa04961)

Class
* Hormonal agent
* DG01661  Parathyroid hormone and parathyroid hormone-related protein analog
* Musculo-skeletal system agent
* DG03232  Osteoporosis agent

Name of this drug: Abaloparatide acetate (JAN)
KEGG drug D11563
Also called: Ostabalo (TN)

Classification
* Anatomical Therapeutic Chemical (ATC) classification > H SYSTEMIC HORMONAL PREPARATIONS, EXCL. SEX HORMONES AND INSULINS > H05 CALCIUM HOMEOSTASIS > H05A PARATHYROID HORMONES AND ANALOGUES > H05AA Parathyroid hormones and analogues > H05AA04 Abaloparatide
* Therapeutic category of drugs in Japan > 2  Agents affecting individual organs > 24  Hormones > 243  Thyroid and parathyroid hormone preparations > 2439  Others
* Drug groups > Hormonal agent > DG01661  Parathyroid hormone and parathyroid hormone-related protein analog > DG03050  Abaloparatide
* Drug groups > Musculo-skeletal system agent > DG03232  Osteoporosis agent > DG03050  Abaloparatide
* Drug classes > Musculo-skeletal system agent > DG03232  Osteoporosis agent
* Target-based classification of drugs > G Protein-coupled receptors > Secretin receptor family > Parathyroid hormone > PTH1R
* New drug approvals in Japan [br08318.html] > Drugs with new active ingredients

Comment
* Human parathyroid hormone-related protein analog (hPTHrP)
* Therapeutic category: 2439
* ATC code: H05AA04
* Chemical structure group: DG03050
* Product (DG03050): D10885<US> D11563<JP>

Cross-references
* PubChem: 384585539
